MNXR170112: reaction in the MetaNetX namespace

Reaction: O2 (MNXM735438) + (5S)-hydroxy-(6E,8Z,11Z,14Z)-eicosatetraenoate (MNXM739655) = (5S)-hydroxy-(15S)-hydroperoxy-(6E,8Z,11Z,13E)-eicosatetraenoate (MNXM745310)
Mass and charge balanced.
Compounds:
- O2 (MNXM735438; chebi:15379), O2, charge 0, SMILES O=O
- (5S)-hydroxy-(6E,8Z,11Z,14Z)-eicosatetraenoate (MNXM739655; chebi:90632), C20H31O3, charge -1, SMILES CCCCC/C=C\C/C=C\C/C=C\C=C\[C@@H](O)CCCC(=O)[O-]
- (5S)-hydroxy-(15S)-hydroperoxy-(6E,8Z,11Z,13E)-eicosatetraenoate (MNXM745310; chebi:137546), C20H31O5, charge -1, SMILES CCCCC[C@@H](/C=C/C=C\C/C=C\C=C\[C@@H](O)CCCC(=O)[O-])OO

The same reaction in each source database:
- Rhea 53660: (5S)-hydroxy-(6E,8Z,11Z,14Z)-eicosatetraenoate + O2 = (5S)-hydroxy-(15S)-hydroperoxy-(6E,8Z,11Z,13E)-eicosatetraenoate
